Dlat (MGI:MGI:2385311)
GO-CAM causal activity model. Organism: Mus musculus.

Annotated activities:
- Dlat has dihydrolipoyllysine-residue acetyltransferase activity [GO_REF:0000008]
- Dlat acts causally upstream of or within pyruvate decarboxylation to acetyl-CoA [PMID 12108679]
Other statements:
- Dlat (contributes to obsolete pyruvate dehydrogenase (NAD+) activity) [GO_REF:0000008]
- Dlat (located in mitochondrion (part of brain)) [PMID 14651853]
- Dlat (located in mitochondrion (part of heart)) [PMID 14651853]
- Dlat (located in mitochondrion (part of liver)) [PMID 14651853]
- Dlat (located in mitochondrion (part of metanephros)) [PMID 14651853]
- Dlat (located in mitochondrion) [PMID 18614015]
- Dlat (part of pyruvate dehydrogenase complex) [PMID 12108679]
- obsolete pyruvate dehydrogenase (NAD+) activity